Data on one enzyme class from the literature (BRENDA) (part 4 of 4)
Reaction: ATP + oxaloacetate = ADP + phosphoenolpyruvate + CO2
Natural substrates and products in Actinobacillus succinogenes: ADP + phosphoenolpyruvate + CO2 -> ATP + oxaloacetate [Tan 2013]
Substrates and products in Actinobacillus succinogenes: ATP + oxaloacetate -> ADP + phosphoenolpyruvate + CO2 [Zelle 2010]
Cofactors in Actinobacillus succinogenes: ATP [Zelle 2010]; ADP [Tan 2013]
Crystal structure in Actinobacillus succinogenes: 1.85 A and 1.7 A resolution structures of the native and pyruvate/Mn2+/phosphate complex, space group of native enzyme is P4(3), space group for enzyme complex is P2(1), unit-cell parameters for native enzyme: a = b = 102.09 A, c = 72.12 A, beta = 90°. Unit-cell parameters for the enzyme complex: a = 56.74 A, b = 55.09 A, c = 90.08 A, beta = 106.17° [Leduc 2005]
Cloning in Actinobacillus succinogenes: expression in Escherichia coli K-12. PEPCK overexpression has no effect on succinate fermentation. In contrast, in the phosphoenolpyruvate carboxylase mutant Escherichia coli strain K-12 ppc::kan, PEPCL overexpression increases succinate production 6.5fold [Kim 2004]; expressed in pyruvate carboxylase-negative Saccharomyces cerevisiae strain IMK157, IMW001, and IMW002 [Zelle 2010]
Natural substrates and products in Mus musculus: ADP + phosphoenolpyruvate + CO2 -> ATP + oxaloacetate [Ahn 2012]
Substrates and products in Mus musculus: ATP + oxaloacetate <=> ADP + phosphoenolpyruvate + CO2 [Burgess 2007]
Cofactors in Mus musculus: ADP [Ahn 2012]
Function in Mus musculus: malfunction (lack of phosphoenolpyruvate carboxykinase leads to activation of AMP-activated protein kinase, which inhibits cAMP-induced steroidogenic gene promoter activity and gene expression) [Ahn 2012]; physiological function (the enzyme is required for steroidogenesis in testicular Leydig cells) [Ahn 2012]
Expression in Mus musculus: up-regulated (pubertal mouse (8-week-old) testes and human chorionic gonadotropin-induced prepubertal mouse testes show increased enzyme expression) [Ahn 2012]
Source tissue in Mus musculus: Leydig cell [Ahn 2012]; testis [Ahn 2012]
Variants in Mus musculus: metabolic control of liver gluconeogenesis is quantified in groups of knock-out mice with varying PEPCK protein content. Livers with a 90% reduction in PEPCK content show only a 40% reduction in gluconeogenic flux, indicating a lower than expected capacity for PEPCK protein content to control gluconeogenesis. PEPCK flux correlates tightly with TCA cycle activity, suggesting that under some conditions in mice, PEPCK expression must coordinate with hepatic energy metabolism to control gluconeogenesis [Burgess 2007]
Natural substrates and products in Alternanthera ficoidea: ATP + oxaloacetate <=> ADP + phosphoenolpyruvate + CO2 [Chinthapalli 2000]
Metals and ions in Alternanthera ficoidea: Mg2+ (0.05 mM bicarbonate, Km 0.50 mM, 10 mM bicarbonate Km 0.15 mM) [Chinthapalli 2000]
Activators (+) in Alternanthera ficoidea: D-Glucose-6-phosphate [Chinthapalli 2000]
Inhibitors (-) in Alternanthera ficoidea: malate [Chinthapalli 2000]
Ki in Alternanthera ficoidea: 0.014 mM for malate (pH 7.3, 37°C, 0.05 mM bicarbonate) [Chinthapalli 2000]; 0.052 mM for malate (pH 7.3, 37°C, 10 mM bicarbonate) [Chinthapalli 2000]
KM in Alternanthera ficoidea: 0.15 mM for phosphoenolpyruvate (pH 7.3, 37°C, 0.05 mM bicarbonate) [Chinthapalli 2000]; 0.29 mM for phosphoenolpyruvate (pH 7.3, 37°C, 10 mM bicarbonate) [Chinthapalli 2000]
Natural substrates and products in Alternanthera ficoides: ATP + oxaloacetate <=> ADP + phosphoenolpyruvate + CO2 [Chinthapalli 2000]
Metals and ions in Alternanthera ficoides: Mg2+ (0.05 mM bicarbonate, Km 0.44 mM, 10 mM bicarbonate Km 0.14 mM) [Chinthapalli 2000]
Activators (+) in Alternanthera ficoides: D-Glucose-6-phosphate [Chinthapalli 2000]
Inhibitors (-) in Alternanthera ficoides: malate [Chinthapalli 2000]
Ki in Alternanthera ficoides: 0.013 mM for malate (pH 7.3, 37°C, 0.05 mM bicarbonate) [Chinthapalli 2000]; 0.046 mM for malate (pH 7.3, 37°C, 10 mM bicarbonate) [Chinthapalli 2000]
KM in Alternanthera ficoides: 0.11 mM for phosphoenolpyruvate (pH 7.3, 37°C, 0.05 mM bicarbonate) [Chinthapalli 2000]; 0.2 mM for phosphoenolpyruvate (pH 7.3, 37°C, 10 mM bicarbonate) [Chinthapalli 2000]
Natural substrates and products in Alternanthera sessilis: ATP + oxaloacetate -> ADP + phosphoenolpyruvate + CO2 [Chinthapalli 2000]
Metals and ions in Alternanthera sessilis: Mg2+ (0.05 mM bicarbonate, Km 0.20 mM, 10 mM bicarbonate Km 0.04 mM) [Chinthapalli 2000]
Activators (+) in Alternanthera sessilis: D-Glucose-6-phosphate [Chinthapalli 2000]
Inhibitors (-) in Alternanthera sessilis: malate [Chinthapalli 2000]
Ki in Alternanthera sessilis: 0.004 mM for malate (pH 7.3, 37°C, 0.05 mM bicarbonate) [Chinthapalli 2000]; 0.013 mM for malate (pH 7.3, 37°C, 10 mM bicarbonate) [Chinthapalli 2000]
KM in Alternanthera sessilis: 0.05 mM for phosphoenolpyruvate (pH 7.3, 37°C, 0.05 mM bicarbonate) [Chinthapalli 2000]; 0.07 mM for phosphoenolpyruvate (pH 7.3, 37°C, 10 mM bicarbonate) [Chinthapalli 2000]
Natural substrates and products in Skeletonema costatum: ATP + oxaloacetate <=> ADP + phosphoenolpyruvate + CO2 (responsible for light-independent carbon fixation) [Cabello-Pasini 2001]
Substrates and products in Skeletonema costatum: ATP + oxaloacetate <=> ADP + phosphoenolpyruvate + CO2 [Cabello-Pasini 2001]
Localisation in Skeletonema costatum: chloroplast [Cabello-Pasini 2001]; cytoplasm [Cabello-Pasini 2001]
Subunits in Skeletonema costatum: monomer (1* 43000, SDS-PAGE) [Cabello-Pasini 2001]
Molecular weight in Skeletonema costatum: 56000 Da (antibody recognized) [Cabello-Pasini 2001]
Natural substrates and products in Bacillus subtilis: ADP + phosphoenolpyruvate + CO2 <=> ATP + oxaloacetate (in contrast to its normal role in gluconeogenesis, PEP carboxykinase can operate in the reverse direction from phosphoenolpyruvate to oxaloacetate, upon knockout of pyruvate kinase in a riboflavin-producing Bacillus subtilis strain and in wild-type 168) [Zamboni 2004]; ATP + phosphoenolpyruvate + CO2 -> ADP + oxaloacetate [Jiang 2013]
Cofactors in Bacillus subtilis: ATP [Jiang 2013]
Cloning in Bacillus subtilis: expressed in Escherichia coli BA203 cells [Jiang 2013]
Natural substrates and products in Nicotiana tabacum: ATP + oxaloacetate <=> ADP + phosphoenolpyruvate + CO2 [Walker 2001]; ATP + oxaloacetate <=> ADP + phosphoenolpyruvate + CO2 (carbon and nitrogen metabolism) [Walker 1999]
Substrates and products in Nicotiana tabacum: ATP + oxaloacetate <=> ADP + phosphoenolpyruvate + CO2 [Walker 1999]
Localisation in Nicotiana tabacum: cytosol [Walker 2001, Walker 1999]; nucleus [Walker 1999]
Natural substrates and products in Laminaria setchellii: ATP + oxaloacetate <=> ADP + phosphoenolpyruvate + CO2 (responsible for light-independent carbon fixation) [Cabello-Pasini 2001]
Substrates and products in Laminaria setchellii: ATP + oxaloacetate <=> ADP + phosphoenolpyruvate + CO2 [Cabello-Pasini 2001]
Localisation in Laminaria setchellii: chloroplast [Cabello-Pasini 2001]; cytoplasm [Cabello-Pasini 2001]
Natural substrates and products in Iris pseudacorus: ATP + oxaloacetate <=> ADP + phosphoenolpyruvate + CO2 (carbon and nitrogen metabolism) [Walker 1999]
Substrates and products in Iris pseudacorus: ATP + oxaloacetate <=> ADP + phosphoenolpyruvate + CO2 [Walker 1999]
Localisation in Iris pseudacorus: cytosol [Walker 1999]; nucleus [Walker 1999]
Natural substrates and products in Pisum sativum: ATP + oxaloacetate <=> ADP + phosphoenolpyruvate + CO2 (carbon and nitrogen metabolism) [Walker 1999]
Substrates and products in Pisum sativum: ATP + oxaloacetate <=> ADP + phosphoenolpyruvate + CO2 [Walker 1999]
Localisation in Pisum sativum: cytosol [Walker 1999]; nucleus [Walker 1999]
Substrates and products in Trypanosoma cruzi Tul O: ADP + phosphoenolpyruvate + CO2 -> ATP + oxaloacetate [Cymeryng 1995]; ATP + oxaloacetate -> ADP + phosphoenolpyruvate + CO2 [Cymeryng 1995]; GTP + oxaloacetate -> GDP + phosphoenolpyruvate + CO2 (52% of the activity with ATP) [Cymeryng 1995]; ITP + oxaloacetate -> IDP + phosphoenolpyruvate + CO2 (36% of the activity with ATP) [Cymeryng 1995]; CO2-exchange reaction with ATP, GTP, ITP, CTP, UTP and TTP [Cymeryng 1995]
Natural substrates and products in Plasmodium falciparum: ATP + oxaloacetate <=> ADP + phosphoenolpyruvate + CO2 [Hayward 2000]
Molecular weight in Plasmodium falciparum: 66200 Da [Hayward 2000]
Natural substrates and products in Prunus avium: ATP + oxaloacetate <=> ADP + phosphoenolpyruvate + CO2 (carbon and nitrogen metabolism) [Walker 1999]
Substrates and products in Prunus avium: ATP + oxaloacetate <=> ADP + phosphoenolpyruvate + CO2 [Walker 1999]
Localisation in Prunus avium: cytosol [Walker 1999]
Natural substrates and products in Thermus thermophilus HB8 / ATCC 27634 / DSM 579: ATP + oxaloacetate -> ? (the enzyme is neither regulatory nor inducible, the main function is catalyzing the synthesis of phosphoenopyruvate as a part of the gluconeogenetic pathway) [Yoshizaki 1979]
Substrates and products in Thermus thermophilus HB8 / ATCC 27634 / DSM 579: ADP + phosphoenolpyruvate + CO2 -> ATP + oxaloacetate [Yoshizaki 1979]; ATP + oxaloacetate -> ADP + phosphoenolpyruvate + CO2 [Yoshizaki 1979]
Substrates and products in Leishmania mexicana mexicana: ADP + phosphoenolpyruvate + CO2 -> ATP + oxaloacetate [Mottram 1985]
Subunits in Leishmania mexicana mexicana: monomer (1 * 65100, SDS-PAGE) [Mottram 1985]
Molecular weight in Leishmania mexicana mexicana: 63100 Da (gel filtration) [Mottram 1985]; 65100 Da (1 * 65100, SDS-PAGE) [Mottram 1985]
Natural substrates and products in Hordeum vulgare: ATP + oxaloacetate -> ADP + phosphoenolpyruvate + CO2 [Walker 2001]
Localisation in Hordeum vulgare: cytosol [Walker 2001]
Natural substrates and products in Acetivibrio thermocellus: ADP + phosphoenolpyruvate + CO2 -> ATP + oxaloacetate [Zhou 2013]
Cofactors in Acetivibrio thermocellus: ADP [Zhou 2013]
Specific activity in Acetivibrio thermocellus: 0.31 µmol/min/mg (in 50 mM Tris-HCl (pH 8.0) and 5 mM dithiothreitol, at 55°C) [Zhou 2013]
Function in Brucella suis: malfunction (Brucella suis 513 attenuation occurrs only in the double phosphoenolpyruvate carboxykinase (PckA) / pyruvate phosphate dikinase (PpdK) mutant) [Zuniga-Ripa 2018]; metabolism (Brucella suis 513 used pyruvate phosphate dikinase (PpdK) and phosphoenolpyruvate carboxykinase (PckA) for phosphoenolpyruvate synthesis in vitro) [Zuniga-Ripa 2018]; physiological function (Brucella suis biovar 5 depends on phosphoenolpyruvate carboxykinase and pyruvate phosphate dikinase for full virulence in laboratory models) [Zuniga-Ripa 2018]
Substrates and products in Rhodopseudomonas sp.: ADP + phosphoenolpyruvate + CO2 -> ATP + oxaloacetate [Sadaie 1997]
Source tissue in Rhodopseudomonas sp.: culture condition:acetate-grown cell (grown photoanaerobically) [Sadaie 1997]; culture condition:ethanol-grown cell (grown photoanaerobically) [Sadaie 1997]
Natural substrates and products in Selenomonas ruminantium TH1: ADP + phosphoenolpyruvate + CO2 <=> ATP + oxaloacetate [Asanuma 2001]; ATP + oxaloacetate <=> ADP + phosphoenolpyruvate + CO2 [Asanuma 2001]
Substrates and products in Selenomonas ruminantium TH1: GDP and IDP are no substrates [Asanuma 2001]
Source tissue in Zoysia japonica: leaf [Carmo-Silva 2008]
Function in Danio rerio: physiological function (Danio rerio larvae show increased V-ATPase-mediated acid secretion and transient expression of Pck1, in response to acid stress. Pck1 gene knockdown decreases the H+ secretion via V-ATPase, the effect is rescued by supplementation of glucose into the yolk. Pck1 knockdown does not affect glutamine/glutamate catalysis) [Furukawa 2015]
Expression in Danio rerio: up-regulated (expression increases in response to acid stress) [Furukawa 2015]
Source tissue in Danio rerio: larva [Furukawa 2015]
Cloning in Sorghum sp.: increasing the acetyl-CoA pool in the presence of overexpressed phosphoenolpyruvate carboxylase enhances succinate production in Escherichia coli [Lin 2004]
Substrates and products in Ruminococcus albus ATCC 27210[T]: ATP + oxaloacetate <=> ADP + phosphoenolpyruvate + CO2 (product: ADP is the preferred PCK phosphate acceptor) [Asanuma 2009]; GTP + oxaloacetate <=> GDP + phosphoenolpyruvate + CO2 (when ADP is replaced by GDP in the PEP-carboxylating reaction, PCK activity decreases approximately 5fold) [Asanuma 2009]
Function in Trypanosoma evansi: physiological function (both phosphoenolpyruvate carboxykinase and diphosphate-dependent pyruvate phosphate dikinase colocalize with glycolytic enzymes within the glycosomes of Trypanosoma evansi. Both enzymes can make use of PEP for contributing to the production of ATP within the organelles) [Rivero 2016]
Localisation in Trypanosoma evansi: glycosome [Rivero 2016]
Substrates and products in Rhodopseudomonas sp. No. 7: ADP + phosphoenolpyruvate + CO2 -> ATP + oxaloacetate [Sadaie 1997]
Substrates and products in Embryophyta: ADP + phosphoenolpyruvate + CO2 -> ATP + oxaloacetate [Singla 1987]
Natural substrates and products in Acetivibrio thermocellus DSM 1313: ADP + phosphoenolpyruvate + CO2 -> ATP + oxaloacetate [Zhou 2013]
Natural substrates and products in Bacillus subtilis 168: ATP + phosphoenolpyruvate + CO2 -> ADP + oxaloacetate [Jiang 2013]

Substrates and products in Rhodopseudomonas sp. No.7: ADP + phosphoenolpyruvate + CO2 -> ATP + oxaloacetate [Sadaie 1997]

Enzyme: EC 4.1.1.49: phosphoenolpyruvate carboxykinase (ATP).
Protein in Actinobacillus succinogenes: pckA (Q6W6X5) (recombinant) [Leduc 2005]; studied in [Kim 2004, Zelle 2010, Tan 2013]
Names used in Actinobacillus succinogenes: PEPCK [Kim 2004, Zelle 2010]; PCK [Tan 2013]; PEP carboxykinase [Tan 2013]
Protein in Mus musculus: studied in [Burgess 2007, Ahn 2012]
Names used in Mus musculus: PEPCK [Burgess 2007, Ahn 2012]; ADP-linked PEP carboxykinase [Ahn 2012]
Protein in Alternanthera ficoidea: studied in [Chinthapalli 2000]
Names used in Alternanthera ficoidea: PEPC [Chinthapalli 2000]; phosphoenolpyruvate carboxykinase [Chinthapalli 2000]
Protein in Alternanthera ficoides: studied in [Chinthapalli 2000]
Names used in Alternanthera ficoides: PEPC [Chinthapalli 2000]; phosphoenolpyruvate carboxykinase [Chinthapalli 2000]
Protein in Alternanthera sessilis: studied in [Chinthapalli 2000]
Names used in Alternanthera sessilis: PEPC [Chinthapalli 2000]; phosphoenolpyruvate carboxykinase [Chinthapalli 2000]
Protein in Skeletonema costatum: marine diatom [Cabello-Pasini 2001]
Names used in Skeletonema costatum: PEPCK [Cabello-Pasini 2001]; phosphoenolpyruvate carboxykinase [Cabello-Pasini 2001]
Protein in Bacillus subtilis: riboflavin-producing strain and wild-type strain 168 [Zamboni 2004]; studied in [Jiang 2013]
Names used in Bacillus subtilis: ATP-forming PEP-carboxykinase [Jiang 2013]; PEPCK [Jiang 2013]; PPC [Jiang 2013]
Protein in Nicotiana tabacum: tobacco [Walker 2001, Walker 1999]
Names used in Nicotiana tabacum: PEPCK [Walker 2001, Walker 1999]; phosphoenolpyruvate carboxykinase [Walker 2001, Walker 1999]
Protein in Laminaria setchellii: phaeophyte, kelp [Cabello-Pasini 2001]
Names used in Laminaria setchellii: PEPCK [Cabello-Pasini 2001]; phosphoenolpyruvate carboxykinase [Cabello-Pasini 2001]
Protein in Iris pseudacorus: studied in [Walker 1999]
Names used in Iris pseudacorus: PEPCK [Walker 1999]; phosphoenolpyruvate carboxykinase [Walker 1999]
Protein in Pisum sativum: pea, L. cv. Onward [Walker 1999]
Names used in Pisum sativum: PEPCK [Walker 1999]; phosphoenolpyruvate carboxykinase [Walker 1999]
Protein in Trypanosoma cruzi Tul O: Tul O strain [Cymeryng 1995]
Protein in Plasmodium falciparum: PEPCK (Q9U750) (laboratory clone 3D7) [Hayward 2000]
Names used in Plasmodium falciparum: PEPCK [Hayward 2000]; PfPEPCK [Hayward 2000]; phosphoenolpyruvate carboxykinase [Hayward 2000]
Protein in Prunus avium: cherry [Walker 1999]
Names used in Prunus avium: PEPCK [Walker 1999]; phosphoenolpyruvate carboxykinase [Walker 1999]
Protein in Thermus thermophilus HB8 / ATCC 27634 / DSM 579: studied in [Yoshizaki 1979]; pckA (Q5SLL5) [Sugahara 2005]
Protein in Leishmania mexicana mexicana: studied in [Mottram 1985]
Protein in Hordeum vulgare: barley [Walker 2001]
Names used in Hordeum vulgare: PEPCK [Walker 2001]; phosphoenolpyruvate carboxykinase [Walker 2001]
Protein in Acetivibrio thermocellus: studied in [Zhou 2013]
Names used in Acetivibrio thermocellus: ADP-linked PEP carboxykinase [Zhou 2013]
Protein in Brucella suis: biovar 5 [Zuniga-Ripa 2018]
Names used in Brucella suis: pckA [Zuniga-Ripa 2018]
Protein in Rhodopseudomonas sp.: No. 7 [Sadaie 1997]
Protein in Selenomonas ruminantium TH1: pckA (O83023) [Asanuma 2001]
Protein in Zoysia japonica: PCK (Q5KQS7) (Steudel Jacklin Sunrise Brand) [Carmo-Silva 2008]
Names used in Zoysia japonica: PEP carboxykinase [Carmo-Silva 2008]; PEPCK [Carmo-Silva 2008]
Protein in Danio rerio: studied in [Furukawa 2015]
Protein in no activity in Hordeum vulgare: barley [Walker 1999]
Names used in no activity in Hordeum vulgare: PEPCK [Walker 1999]; phosphoenolpyruvate carboxykinase [Walker 1999]
Protein in Sorghum sp.: studied in [Lin 2004]
Names used in Sorghum sp.: PEPC [Lin 2004]
Protein in Ruminococcus albus ATCC 27210[T]: pck (B3Y6D3) (strain ATCC27210[T]) [Asanuma 2009]
Protein in Trypanosoma evansi: studied in [Rivero 2016]
Protein in Rhodopseudomonas sp. No. 7: No. 7 [Sadaie 1997]
Protein in Embryophyta: studied in [Singla 1987]
Protein in Acetivibrio thermocellus DSM 1313: studied in [Zhou 2013]
Protein in Bacillus subtilis 168: studied in [Jiang 2013]
Protein in no activity in Saccharum officinarum: sugar cane [Lea 2001]
Protein in no activity in Sorghum bicolor: studied in [Lea 2001]
Protein in Brucella suis 513: biovar 5 [Zuniga-Ripa 2018]

References:
[Sadaie 1997] Sadaie, M.; Nagano, T.; Suzuki, T.; Shinoyama, H.; Fujii, T. Some properties and physiological roles of phosphoenolpyruvate carboxylase in Rhodopseudomonas sp. No. 7 grown on ethanol under anaerobic-light conditions (1997), Biosci. Biotechnol. Biochem., 61, 625-630.
[Singla 1987] Singla, S.K. Nomenclature of phosphoenolpyruvate carboxykinase (1987), Biochem. J., 248, 623.
[Yoshizaki 1979] Yoshizaki, F.; Imahori, K. Properties of phosphoenolpyruvate carboxykinase of an extreme thermophile, Thermus thermophilus HB8 (1979), Agric. Biol. Chem., 43, 397-399.
[Mottram 1985] Mottram, J.C.; Coombs, G.H. Purification of particulate malate dehydrogenase and phosphoenolpyruvate carboxykinase from Leishmania mexicana mexicana (1985), Biochim. Biophys. Acta, 827, 310-319.
[Cymeryng 1995] Cymeryng, C.; Cazzulo, J.J.; Cannata, J.J.B. Phosphoenolpyruvate carboxykinase from Trypanosoma cruzi. Purification and physicochemical and kinetic properties (1995), Mol. Biochem. Parasitol., 73, 91-101.
[Asanuma 2001] Asanuma, N.; Hino, T. Molecular characterization, enzyme properties and transcriptional regulation of phosphoenolpyruvate carboxykinase and pyruvate kinase in a ruminal bacterium, Selenomonas ruminantium (2001), Microbiology, 147, 681-690.
[Lea 2001] Lea, P.J.; Chen, Z.H.; Leegood, R.C.; Walker, R.P. Does phosphoenolpyruvate carboxykinase have a role in both amino acid and carbohydrate metabolism? (2001), Amino Acids, 20, 225-241.
[Cabello-Pasini 2001] Cabello-Pasini, A.; Swift, H.; Smith, G.J.; Alberte, R.S. Phosphoenolpyruvate carboxykinase from the marine diatom Skeletonema costatum and the phaeophyte Laminaria setchellii. II. Immunological characterization and subcellular localization (2001), Bot. Mar., 44, 199-207.
[Walker 2001] Walker, R.P.; Chen, Z.H.; Johnson, K.E.; Famiani, F.; Tecsi, L.; Leegood, R.C. Using immunohistochemistry to study plant metabolism: the examples of its use in the localization of amino acids in plant tissues, and of phosphoenolpyruvate carboxykinase and its possible role in pH regulation (2001), J. Exp. Bot., 52, 565-576.
[Hayward 2000] Hayward, R.E. Plasmodium falciparum phosphoenolpyruvate carboxykinase is developmentally regulated in gametocytes (2000), Mol. Biochem. Parasitol., 107, 227-240.
[Chinthapalli 2000] Chinthapalli, B.; Raghavan, C.; Blasing, O.; Westhoff, P.; Raghavendra, A.S. Phosphoenolpyruvate carboxylase purified from leaves of C3, C4, and C3-C4 intermediate species of Alternanthera: Properties at limiting and saturating bicarbonate (2000), Photosynthetica, 38, 415-419.
[Walker 1999] Walker, R.P.; Chen, Z.H.; Tecsi, L.I.; Famiani, F.; Lea, P.J.; Leegood, R.C. Phosphoenolpyruvate carboxykinase plays a role in interactions of carbon and nitrogen metabolism during grape seed development (1999), Planta, 210, 9-18.
[Sugahara 2005] Sugahara, M.; Ohshima, N.; Ukita, Y.; Kunishima, N. Structure of ATP-dependent phosphoenolpyruvate carboxykinase from Thermus thermophilus HB8 showing the structural basis of induced fit and thermostability (2005), Acta Crystallogr. Sect. D, 61, 1500-1507.
[Leduc 2005] Leduc, Y.A.; Prasad, L.; Laivenieks, M.; Zeikus, J.G.; Delbaere, L.T. Structure of PEP carboxykinase from the succinate-producing Actinobacillus succinogenes: a new conserved active-site motif (2005), Acta Crystallogr. Sect. D, 61, 903-912.
[Kim 2004] Kim, P.; Laivenieks, M.; Vieille, C.; Zeikus, J.G. Effect of overexpression of Actinobacillus succinogenes phosphoenolpyruvate carboxykinase on succinate production in Escherichia coli (2004), Appl. Environ. Microbiol., 70, 1238-1241.
[Lin 2004] Lin, H.; Vadali, R.V.; Bennett, G.N.; San, K.Y. Increasing the acetyl-CoA pool in the presence of overexpressed phosphoenolpyruvate carboxylase or pyruvate carboxylase enhances succinate production in Escherichia coli (2004), Biotechnol. Prog., 20, 1599-1604.
[Zamboni 2004] Zamboni, N.; Maaheimo, H.; Szyperski, T.; Hohmann, H.P.; Sauer, U. The phosphoenolpyruvate carboxykinase also catalyzes C3 carboxylation at the interface of glycolysis and the TCA cycle of Bacillus subtilis (2004), Metab. Eng., 6, 277-284.
[Burgess 2007] Burgess, S.C.; He, T.; Yan, Z.; Lindner, J.; Sherry, A.D.; Malloy, C.R.; Browning, J.D.; Magnuson, M.A. Cytosolic phosphoenolpyruvate carboxykinase does not solely control the rate of hepatic gluconeogenesis in the intact mouse liver (2007), Cell Metab., 5, 313-320.
[Carmo-Silva 2008] Carmo-Silva, A.E.; Bernardes da Silva, A.; Keys, A.J.; Parry, M.A.; Arrabaca, M.C. The activities of PEP carboxylase and the C4 acid decarboxylases are little changed by drought stress in three C4 grasses of different subtypes (2008), Photosynth. Res., 97, 223-233.
[Asanuma 2009] Asanuma, N.; Yoshizawa, K.; Kanada, K.; Hino, T. Molecular and biochemical characterization of phosphoenolpyruvate carboxykinase in the ruminal bacterium Ruminococcus albus (2009), Curr. Microbiol., 58, 416-420.
[Zelle 2010] Zelle, R.M.; Trueheart, J.; Harrison, J.C.; Pronk, J.T.; van Maris, A.J. Phosphoenolpyruvate carboxykinase as the sole anaplerotic enzyme in Saccharomyces cerevisiae (2010), Appl. Environ. Microbiol., 76, 5383-5389.
[Zhou 2013] Zhou, J.; Olson, D.G.; Argyros, D.A.; Deng, Y.; van Gulik, W.M.; van Dijken, J.P.; Lynd, L.R. Atypical glycolysis in Clostridium thermocellum (2013), Appl. Environ. Microbiol., 79, 3000-3008.
[Tan 2013] Tan, Z.; Zhu, X.; Chen, J.; Li, Q.; Zhang, X. Activating phosphoenolpyruvate carboxylase and phosphoenolpyruvate carboxykinase in combination for improvement of succinate production (2013), Appl. Environ. Microbiol., 79, 4838-4844.
[Jiang 2013] Jiang, M.; Chen, X.; Liang, L.; Liu, R.; Wan, Q.; Wu, M.; Zhang, H.; Ma, J.; Chen, K.; Ouyang, P. Co-expression of phosphoenolpyruvate carboxykinase and nicotinic acid phosphoribosyltransferase for succinate production in engineered Escherichia coli (2013), Enzyme Microb. Technol., 56, 8-14.
[Ahn 2012] Ahn, S.W.; Gang, G.T.; Tadi, S.; Nedumaran, B.; Kim, Y.D.; Park, J.H.; Kweon, G.R.; Koo, S.H.; Lee, K.; Ahn, R.S.; Yim, Y.H.; Lee, C.H.; Harris, R.A.; Choi, H.S. Phosphoenolpyruvate carboxykinase and glucose-6-phosphatase are required for steroidogenesis in testicular Leydig cells (2012), J. Biol. Chem., 287, 41875-41887.
[Rivero 2016] Rivero, L.A.; Concepcion, J.L.; Quintero-Troconis, E.; Quinones, W.; Michels, P.A.; Acosta, H. Trypanosoma evansi contains two auxiliary enzymes of glycolytic metabolism Phosphoenolpyruvate carboxykinase and pyruvate phosphate dikinase (2016), Exp. Parasitol., 165, 7-15 .
[Furukawa 2015] Furukawa, F.; Tseng, Y.C.; Liu, S.T.; Chou, Y.L.; Lin, C.C.; Sung, P.H.; Uchida, K.; Lin, L.Y.; Hwang, P.P. Induction of phosphoenolpyruvate carboxykinase (PEPCK) during acute acidosis and its role in acid secretion by V-ATPase-expressing ionocytes (2015), Int. J. Biol. Sci., 11, 712-725 .
[Zuniga-Ripa 2018] Zuniga-Ripa, A.; Barbier, T.; Lazaro-Anton, L.; de Miguel, M.J.; Conde-Alvarez, R.; Munoz, P.M.; Letesson, J.J.; Iriarte, M.; Moriyon, I. The fast-growing Brucella suis biovar 5 depends on phosphoenolpyruvate carboxykinase and pyruvate phosphate dikinase but not on Fbp and GlpX fructose-1,6-bisphosphatases or isocitrate lyase for full virulence in laboratory models (2018), Front. Microbiol., 9, 641 .